USP18: innate immunity interactions
Curated in InnateDB. Organism: Homo sapiens.

USP18 interacts with POLR2F (transcriptional regulation; USP18 dna). chromatin immunoprecipitation assay, lymphocyte, Burkitt lymphoma cell line, PMID 23994473